MNXR185201: phycoerythrobilin:ferredoxin oxidoreductase

Reaction: 4 H(+) + 15,16-dihydrobiliverdin + 2 Reduced-ferredoxins = 2 Oxidized-ferredoxins + (3Z)-Phycoerythrobilin
Mass and charge balanced.
Compounds:
- H(+) (MNXM1; mnx:PROTON), H, charge 1, SMILES [H+]
- 15,16-dihydrobiliverdin (MNXM3138; chebi:57899), C33H34N4O6, charge -2, SMILES C=CC1=C(C)[C@@H](CC2=N/C(=C\C3=C(CCC(=O)[O-])C(C)=C(/C=C4\NC(=O)C(C)=C4C=C)N3)C(CCC(=O)[O-])=C2C)NC1=O
- Reduced-ferredoxins (MNXM681091; seedM:cpd28082), Fe2S2*8, charge 5, SMILES [*][*][Fe+2]1([*][*])S[Fe+3]([*][*])([*][*])S1
- Oxidized-ferredoxins (MNXM588581; seedM:cpd27757), Fe2S2*8, charge 6, SMILES [*][*][Fe+3]1([*][*])S[Fe+3]([*][*])([*][*])S1
- (3Z)-Phycoerythrobilin (MNXM733864; keggC:C05912), C33H38N4O6, charge 0, SMILES C=CC1=C(C)[C@@H](CC2=N/C(=C\C3=C(CCC(=O)O)C(C)=C(/C=C4\NC(=O)[C@H](C)\C4=C\C)N3)C(CCC(=O)O)=C2C)NC1=O
EC numbers: 1.3.7.3 (phycoerythrobilin:ferredoxin oxidoreductase)

The same reaction in each source database:
- ModelSEED rxn43510: (3Z)-Phycoerythrobilin + 2 Oxidized-ferredoxins = 2 H+ + 15,16-Dihydrobiliverdin + 2 Reduced-ferredoxins
